EC 1.14.13.180: aklavinone 12-hydroxylase

Reaction catalysed:
- aklavinone + NADPH + O2 + H(+) = epsilon-rhodomycinone + NADP(+) + H2O
Other names: aklavinone 11-hydroxylase
Comments:
- The enzymes from the Gram-positive bacteria Streptomyces peucetius and Streptomyces purpurascens participate in the biosynthesis of daunorubicin, doxorubicin and rhodomycins.
Class: Oxidoreductases (EC 1.-.-.-) > Acting on paired donors, with incorporation or reduction of molecular oxygen. The oxygen incorporated need not be derived from O2 (EC 1.14.-.-) > With NADH or NADPH as one donor, and incorporation of one atom of oxygen (EC 1.14.13.-)
Rhea reactions: aklavinone + NADPH + O2 + H(+) = epsilon-rhodomycinone + NADP(+) + H2O (RHEA:37835)
Cofactors recorded on its proteins: FAD (3)
Pathways recorded on its proteins:
- Antibiotic biosynthesis; daunorubicin biosynthesis (3)
- Antibiotic biosynthesis; carminomycin biosynthesis (3)
- Antibiotic biosynthesis; rhodomycin biosynthesis (3)
- Antibiotic biosynthesis; doxorubicin biosynthesis (1)

Swiss-Prot proteins (3 in 3 organisms):
- Streptomyces peucetius: dnrF (P32009)
- Streptomyces peucetius subsp. caesius: dnrF (P72495)
- Streptomyces purpurascens: rdmE (Q54530)
